Phosphatidylglycerophosphate dihexadec-9-enoyl (cpd15546) in ModelSEED biochemistry

formula C38H70O13P2, charge -2, mass 796.0

BiGG pgp161

Formed in:
- H2O [inside] + ATP [inside] + Phosphatidylglycerophosphate dihexadec-9-enoyl [inside] => ADP [inside] + Phosphate [inside] + H+ [inside] + Phosphatidylglycerophosphate dihexadec-9-enoyl [outside] (rxn09098)
- Glycerol-3-phosphate + CDP-1,2-dihexadec-9-enoylglycerol <=> CMP + Phosphatidylglycerophosphate dihexadec-9-enoyl (rxn09112, EC 2.7.8.5)
Consumed in:
- H2O + Phosphatidylglycerophosphate dihexadec-9-enoyl <=> Phosphate + H+ + Phosphatidylglycerol dihexadec-9-enoyl (rxn09105, EC 3.1.3.27)